Pathway figure: Actin mechanism of the NRF2 signaling pathway
Paper: Vulnerability of Antioxidant Drug Therapies on Targeting the Nrf2-Trp53-Jdp2 Axis in Controlling Tumorigenesis. Ying-Chu Lin, et al. Cells. 2024 Oct;13(19). PMC11475825, F2
Possible Homo sapiens genes, matched automatically to the figure's text: CUL3, JDP2, GPX4, GCLC, GCLM, SOD1, UGT1A1, ABCB6, IL6, HIF1A, BMP6, NOTCH1, NANOG, SOX2, KLF4

Caption: Schematic representation of the actin mechanism of the NRF2 signaling pathway. Under basal conditions, a KEAP1/CUL3/RBX1 complex binds to NRF2 and promotes ubiquitination to commit proteasomal degradation. Upon activation of NRF2 by electrophiles or reactive oxygen species (ROS) and other ligands, NRF2 enters the nucleus to associate with sMAF, p21Cip1, JDP2, binds to ARE cis-element, and modulates the expression of several gene families such as anti-oxidation, detoxification, anti-inflammation, reprogramming and cell fate decision, and cell cycle. GCLC (glutamate-cysteine ligase catalytic subunit), GCLM (glutamate-cysteine ligase modifier subunit), GPX4 (glutathione peroxidase 4), SLC7A11 (solute carrier family 7 member 11), TXN1 (thioredoxin1), SDO1 (super oxide dismutase type 1), HO-1 (heme oxygenase 1), NQO1(NAD(P)H quinone dehydrogenase 1), UGT1A1 (UDP glucuronosyltransferase family 1 member A1), SULTA1 (Sulfotransferase family 1A member 1), ABCB6 (ATP-binding cassette superfamily B member 6), IL (interleukin), HIF 1α (hypoxia inducible factor 1α), BMP6 (bone morphogenic protein 6), NOTCH 1 (neurogenic locus notch homolog protein 1), PPARγ (peroxisome proliferator-activated receptor gamma), and MyoD1(myogenic differentiation 1).The circle indicated the transcriptional event in the nucleus
